glycolysis II (from fructose 6-phosphate) (MetaCyc pathway; reactions matched in BKMS-react)

- phosphoglycerate mutase (2,3-diphosphoglycerate-dependent) (EC 5.4.2.11) [Homo sapiens PGAM1, PGAM2, PGAM4, BPGM; Mus musculus Pgam1, Pgam2, Bpgm; Saccharomyces cerevisiae S288C GPM1, GPM2, GPM3; Escherichia coli K-12 gpmA; Arabidopsis thaliana gpmA1, gpmA2]; phosphoglycerate mutase (2,3-diphosphoglycerate-independent) (EC 5.4.2.12) [Escherichia coli K-12 gpmI; Arabidopsis thaliana PGM1, PGM2; Bacillus subtilis subsp. subtilis str. 168 gpmI]: 2-phospho-D-glycerate = 3-phospho-D-glycerate
   note: natural substrates
   ids: KEGG R01518; MetaCyc 3PGAREARR-RXN,RXN-15513; SABIO-RK 7641; BRENDA BR17
- phosphopyruvate hydratase (EC 4.2.1.11) [Homo sapiens ENO4, ENO1, ENO3, ENO2; Mus musculus Eno4, Eno1, Eno3, Eno2; Saccharomyces cerevisiae S288C ENO1, ENO2, ERR1, ERR2, ERR3; Escherichia coli K-12 eno; Arabidopsis thaliana ENO1, ENO2, ENO3; Bacillus subtilis subsp. subtilis str. 168 eno]: 2-phospho-D-glycerate = phosphoenolpyruvate + H2O
   note: natural substrates
   ids: KEGG R00658; MetaCyc 2PGADEHYDRAT-RXN; SABIO-RK 8; BRENDA BR3384
- fructose-bisphosphatase (EC 3.1.3.11) [Homo sapiens FBP1, FBP2; Mus musculus Fbp1, Fbp2; Saccharomyces cerevisiae S288C FBP1; Escherichia coli K-12 fbp, yggF, glpX; Arabidopsis thaliana CFBP1, CYFBP; Bacillus subtilis subsp. subtilis str. 168 fbp, glpX]; N-acylneuraminate-9-phosphatase (EC 3.1.3.29) [Homo sapiens NANP; Mus musculus Nanp]; sedoheptulose-bisphosphatase (EC 3.1.3.37) [Saccharomyces cerevisiae S288C SHB17; Arabidopsis thaliana At3g55800]; 3'(2'),5'-bisphosphate nucleotidase (EC 3.1.3.7) [Homo sapiens BPNT1, BPNT2; Mus musculus Bpnt1, Bpnt2; Saccharomyces cerevisiae S288C MET22; Escherichia coli K-12 cysQ; Arabidopsis thaliana SAL1, SAL2, SAL3, SAL4, AHL, At4g05090; Bacillus subtilis subsp. subtilis str. 168 nrnA]: D-fructose 1,6-bisphosphate + H2O = D-fructose 6-phosphate + phosphate
   note: natural substrates
   ids: KEGG R00762,R04780; MetaCyc F16BDEPHOS-RXN; SABIO-RK 10378,1117; BRENDA BR19198
- fructose-bisphosphate aldolase (EC 4.1.2.13) [Homo sapiens ALDOA, ALDOB, ALDOC; Mus musculus Aldoa, Aldob, Aldoc; Saccharomyces cerevisiae S288C FBA1; Escherichia coli K-12 fbaB, fbaA; Arabidopsis thaliana FBA4, FBA5, FBA6, FBA7, FBA8, FBA1, FBA2, FBA3; Bacillus subtilis subsp. subtilis str. 168 fbaA]; tagatose-bisphosphate aldolase (EC 4.1.2.40) [Escherichia coli K-12 gatY, kbaY]: D-fructose 1,6-bisphosphate = glycerone phosphate + D-glyceraldehyde 3-phosphate
   note: natural substrates
   ids: KEGG R01068,R01070; MetaCyc F16ALDOLASE-RXN; SABIO-RK 1338,3; BRENDA BR344,BS398846
- 6-phosphofructo-2-kinase (EC 2.7.1.105) [Homo sapiens PFKFB1, PFKFB2, PFKFB3, PFKFB4; Mus musculus Pfkfb1, Pfkfb2, Pfkfb4; Saccharomyces cerevisiae S288C PFK26, PFK27, YLR345W; Arabidopsis thaliana FKFBP]; 6-phosphofructokinase (EC 2.7.1.11) [Homo sapiens PFKL, PFKM, PFKP; Mus musculus Pfkl, Pfkm, Pfkp; Saccharomyces cerevisiae S288C PFK1, PFK2; Escherichia coli K-12 pfkA, pfkB; Arabidopsis thaliana PFK1, PFK2, PFK3, PFK4, PFK5, PFK6, PFK7; Bacillus subtilis subsp. subtilis str. 168 pfkA]; tagatose-6-phosphate kinase (EC 2.7.1.144); ADP-specific phosphofructokinase (EC 2.7.1.146): ATP + beta-D-fructofuranose 6-phosphate = ADP + beta-D-fructofuranose 1,6-bisphosphate
   note: natural substrates
   ids: KEGG R00756,R04779; MetaCyc 6PFRUCTPHOS-RXN; SABIO-RK 1113,12923,2; BRENDA BR47724,BS357047
- pyruvate kinase (EC 2.7.1.40) [Homo sapiens PKM, PKLR; Mus musculus Pkm, Pklr; Saccharomyces cerevisiae S288C CDC19, PYK2; Escherichia coli K-12 pykF, pykA; Arabidopsis thaliana At4g26390, PKP1, PKP2, PKP3, PKP4; Bacillus subtilis subsp. subtilis str. 168 pyk]: ATP + pyruvate = ADP + phosphoenolpyruvate
   note: natural substrates
   ids: KEGG R00200; MetaCyc PEPDEPHOS-RXN; SABIO-RK 9; BRENDA BR47778
- pyruvate kinase (EC 2.7.1.40) [Homo sapiens PKM, PKLR; Mus musculus Pkm, Pklr; Saccharomyces cerevisiae S288C CDC19, PYK2; Escherichia coli K-12 pykF, pykA; Arabidopsis thaliana At4g26390, PKP1, PKP2, PKP3, PKP4; Bacillus subtilis subsp. subtilis str. 168 pyk]; pyruvate, water dikinase (EC 2.7.9.2) [Escherichia coli K-12 ppsA]: ATP + pyruvate + H2O = AMP + phosphoenolpyruvate + phosphate
   note: multi-step reaction; natural substrates, multi-step reaction
   ids: KEGG R00199; MetaCyc PEPSYNTH-RXN; SABIO-RK 148; BRENDA BR48097
- phosphoglycerate kinase (GTP) (EC 2.7.2.10); phosphoglycerate kinase (EC 2.7.2.3) [Homo sapiens PGK1, PGK2; Mus musculus Pgk1, Pgk2; Saccharomyces cerevisiae S288C PGK1; Escherichia coli K-12 pgk; Arabidopsis thaliana PGK1, At1g56190, PGK3; Bacillus subtilis subsp. subtilis str. 168 pgk]: ATP + 3-phospho-D-glycerate = ADP + 3-phospho-D-glyceroyl phosphate
   note: natural substrates
   ids: KEGG R01512; MetaCyc PHOSGLYPHOS-RXN; SABIO-RK 6,7644; BRENDA BR47826,BS422744
- glyceraldehyde-3-phosphate dehydrogenase (phosphorylating) (EC 1.2.1.12) [Homo sapiens GAPDHS, GAPDH; Mus musculus Gapdhs, Gapdh; Saccharomyces cerevisiae S288C TDH1, TDH2, TDH3; Escherichia coli K-12 gapA; Arabidopsis thaliana GAPC1, GAPC2, GAPCP1, GAPCP2; Bacillus subtilis subsp. subtilis str. 168 gapA]; glyceraldehyde-3-phosphate dehydrogenase (NADP+) (phosphorylating) (EC 1.2.1.13) [Arabidopsis thaliana GAPA1, GAPA2, GAPB]; glyceraldehyde-3-phosphate dehydrogenase (NAD(P)+) (phosphorylating) (EC 1.2.1.59) [Bacillus subtilis subsp. subtilis str. 168 gapB]; glyceraldehyde-3-phosphate dehydrogenase (NADP+) (EC 1.2.1.9) [Arabidopsis thaliana ALDH11A3]: D-glyceraldehyde 3-phosphate + phosphate + NAD+ = 3-phospho-D-glyceroyl phosphate + NADH + H+
   note: NADP+ (ec 1.2.1.59, see R01063); natural substrates
   ids: KEGG R01061; MetaCyc GAPDHSYNEC-RXN_WOP,GAPOXNPHOSPHN-RXN; SABIO-RK 5,7844; BRENDA BR1125_WOP,BS424785
- triose-phosphate isomerase (EC 5.3.1.1) [Homo sapiens TPI1; Mus musculus Tpi1; Saccharomyces cerevisiae S288C TPI1; Escherichia coli K-12 tpiA; Arabidopsis thaliana TIM, CTIMC; Bacillus subtilis subsp. subtilis str. 168 tpiA]: D-Glyceraldehyde 3-phosphate = glycerone phosphate
   note: natural substrates
   ids: KEGG R01015; MetaCyc TRIOSEPISOMERIZATION-RXN; SABIO-RK 4; BRENDA BR219
Gene names in square brackets are Swiss-Prot proteins with that EC number.